A compound

## Properties
Formula: C12H18O2
Exact mass: 194.1307
Mol weight: 194.27

This compound is Cnidilide.
KEGG compound C16937

## Cross-references
CAS: 3674-03-1
PubChem: 96023426
NIKKAJI: J476.062J
